A KEGG ortholog group

Reactions catalysed
- NDP-D-mannose <=> NDP-4-oxo-6-deoxy-D-mannose (R11430)

Pathways
- Biosynthesis of enediyne antibiotics (map01059)
- Biosynthesis of secondary metabolites (map01110)

Name of this ortholog: NDP-hexose 4,6-dehydratase
KEGG ortholog K21211
Symbol: ncsC1
